MNXR131199: reaction in the MetaNetX namespace

Reaction: D-glyceraldehyde 3-phosphate + dihydroxyacetone = keto-D-fructose 6-phosphate
Mass and charge balanced.
Compounds:
- D-glyceraldehyde 3-phosphate (MNXM1372045; chebi:59776), C3H5O6P, charge -2, SMILES O=C[C@H](O)COP(=O)([O-])[O-]
- dihydroxyacetone (MNXM460; chebi:16016), C3H6O3, charge 0, SMILES O=C(CO)CO
- keto-D-fructose 6-phosphate (MNXM89629; chebi:57579), C6H11O9P, charge -2, SMILES O=C(CO)[C@@H](O)[C@H](O)[C@H](O)COP(=O)([O-])[O-]
EC numbers: 4.1.2

The same reaction in each source database:
- SABIO-RK 12291: D-Fructose 6-phosphate = D-Glyceraldehyde 3-phosphate + Dihydroxyacetone
